Pathway figure: Bromouridine sequencing (Bru-seq) of MI-503 treated Ewing sarcoma cells identifies the SSP as a key oncogenic target
Paper: Menin regulates the serine biosynthetic pathway in Ewing sarcoma. Laurie K. Svoboda, et al. J Pathol. 2018 Jul;245(3):324-336. PMC6388767, F1
Automatic matches of the figure's words to Homo sapiens gene names (unchecked): PHGDH, PSAT1, PSPH, SHMT2, MTHFD2

Caption: Bromouridine sequencing (Bru-seq) of MI-503 treated Ewing sarcoma cells identifies the SSP as a key oncogenic target. (A) Gene ontology analysis, showing the top ten differentially regulated pathways after MI-503 treatment. (B) Diagram of the de novo serine biosynthesis and folate pathways, showing fold changes in expression after MI-503 treatment. Small arrows indicate that fold changes in gene expression were down after MI-503 treatment.
